Type: protein
Organism: Homo sapiens

Targets:
- [this protein] up-regulates the activity of SLC25A4 by binding. PMID 30061676
- [this protein] up-regulates the activity of VDAC1 by binding. PMID 30061676

Regulator: TSPO2
Identifier: Q5TGU0
Protein name: Translocator protein 2